Increase, bicarbonate leads to Activate, mucosal defense
Key event relationship 1484, AOP-Wiki
Upstream event: Increase, bicarbonate
Downstream event: Activate, mucosal defense

Part of:
- Gastric ulcer formation (AOP 217)